omega-oxophylloquinone (cpd32047) in ModelSEED biochemistry

formula C31H44O3, charge 0, mass 464.687; SMILES CC1=C(C/C=C(\C)CCCC(C)CCCC(C)CCCC(C)C=O)C(=O)c2ccccc2C1=O; InChIKey ZCFFRYOWPNINFW-LYBHJNIJSA-N

MetaCyc CPD-21319

Formed in:
- O2 + Reduced flavin + omega-Hydroxyphylloquinone <=> 2 H2O + H+ + Flavin + omega-oxophylloquinone (rxn44300)
Consumed in:
- O2 + Reduced flavin + omega-oxophylloquinone <=> H2O + 2 H+ + Flavin + omega-carboxyphylloquinone (rxn47061)